ABF2 (SGD:S000004676)
GO-CAM causal activity model. Organism: Saccharomyces cerevisiae S288C.

Annotated activities:
- ABF2 has DNA binding [PMID 27449618]
- ABF2 has DNA binding, bending [PMID 1737790]
- ABF2 acts in mitochondrial chromosome packaging [PMID 21282901]
- ABF2 acts in mitochondrion inheritance [PMID 9581629]
Other statements:
- ABF2 (located in mitochondrial chromosome) [PMID 9581629]
- ABF2 (located in mitochondrial nucleoid) [PMID 27371858]
- ABF2 (located in mitochondrion) [PMID 24769239]